isopentenyl diphosphate isomerase (Isopentenyl-diphosphate Delta-isomerase, idi, UniProt Q46822)

Organism: Escherichia coli K-12
Cofactors: Magnesium, Zinc (II) ion
EC: 5.3.3.2

Function:
Involved in isopentenyl-diphosphate delta-isomerase activity. Catalyzes the 1,3-allylic rearrangement of the homoallylic substrate isopentenyl (IPP) to its highly electrophilic allylic isomer, dimethylallyl diphosphate (DMAPP).

Reactions catalysed:
Isopentenyl pyrophosphate <=> Dimethylallylpyrophosphate